MNXR206220: reaction in the MetaNetX namespace

Reaction: 2-Palmitoylglycerophosphocholine (MNXM1560699) + R total 2 position (MNXM1563867) = Phosphatidylcholine (MNXM1564056) + H2O (WATER)
Not balanced or not checked.
Compounds:
- 2-Palmitoylglycerophosphocholine (MNXM1560699; vmhM:pchol2palm_hs), C23H48NO7P, charge 0, SMILES CCCCCCCCCCCCCCC(=O)OC(CO)COP(=O)([O-])OCC[N+](C)(C)C
- R total 2 position (MNXM1563867; vmhM:Rtotal2), CO2*, charge -1, SMILES [*]C(=O)[O-]
- Phosphatidylcholine (MNXM1564056; vmhM:pchol_hs), C10H18NO8P*2, charge 0, SMILES [*]C(=O)OCC(COP(=O)([O-])OCC[N+](C)(C)C)OC([*])=O
- H2O (WATER; mnx:WATER), H2O, charge 0, SMILES [H]O[H]

The same reaction in each source database:
- VMH PCHOL2PALM_HSPLA2: Water + Phosphatidylcholine => h + R total 2 position + 2-Palmitoylglycerophosphocholine
